Increase, Oxidative DNA damage leads to Increase, Follicular atresia
Key event relationship 2591, AOP-Wiki
Upstream event: Increase, Oxidative DNA damage
Downstream event: Increase, Follicular atresia

Part of:
- Deposition of energy leading to population decline via DNA oxidation and follicular atresia (AOP 299)